IL22RA1 (interleukin 22 receptor, alpha 1)
Signalling relations curated in SPIKE. Organism: Homo sapiens.

- Member of: Cytokine receptors (family); IL-22R (complex)
- Interacts with: IL22 [PMID 18675809]